Curated chemical-gene interactions, Comparative Toxicogenomics Database
Organism: organism not stated

Effects on cell and tissue processes:
- the compound results in decreased positive regulation of cyclic-nucleotide phosphodiesterase activity (PMID 3036157)

Compound: Bepridil (MeSH D015764)
